MAGED1: pathway-derived functional interactions
Reactome functional interaction network. Organism: Homo sapiens.

MAGED1 acts on [activation, catalysis] MAPK8.
MAGED1 acts on [activation] CYCS, MAPK10, MAPK9.
MAGED1 inhibits (-) [inhibition, same complex, shared input] NGF.
MAGED1 inhibits (-) [inhibition] NTRK1.
MAGED1 inhibits (-) and is acted on by [activation, inhibition, same complex, shared input] NGFR.
MAGED1 is functionally linked, without direction, to [same complex, shared input] AATF, NPAS4, SORT1, UNC5A.